Clavulanic acid biosynthesis (pathway)

ModelSEED model template for fungi. Each reaction is followed by the functional roles that bring it into a model.

L-Arginine + Glyceraldehyde3-phosphate <=> Phosphate + H+ + L-N2-(2-Carboxyethyl)arginine (rxn03762; conditional)
ATP + L-N2-(2-Carboxyethyl)arginine <=> PPi + AMP + H+ + Deoxyamidinoproclavaminate (rxn03764; conditional)
O2 + 2-Oxoglutarate + Deoxyamidinoproclavaminate <=> CO2 + Succinate + Amidinoproclavaminate (rxn03763; conditional)
H2O + Amidinoproclavaminate <=> Urea + Proclavaminate (rxn03658; conditional)
O2 + 2-Oxoglutarate + Proclavaminate <=> H2O + CO2 + Succinate + Dihydroclavaminate (rxn03765; conditional)
O2 + 2-Oxoglutarate + Dihydroclavaminate <=> H2O + CO2 + Succinate + Clavaminate (rxn03766; conditional)
NADPH + H+ + Clavulanate-9-aldehyde <=> NADP + Clavulanate (rxn14321; gapfilling)